# Solriamfetol (USAN)
KEGG drug D11315

[Properties]
- Formula: C10H14N2O2
- Exact mass: 194.1055
- Mol weight: 194.23

[Efficacy]
- Wake-promoting agent, Noradrenalin and dopamine reuptake inhibitor

[Targets]
- SLC6A2 (NAT1)
- SLC6A3 (DAT1)

[Pathways of the targets]
- Synaptic vesicle cycle (hsa04721)
- Dopaminergic synapse (hsa04728)

[Class]
- Neuropsychiatric agent
- DG03059  Noradrenalin and dopamine reuptake inhibitor (NDRI)

[Classification]
- Anatomical Therapeutic Chemical (ATC) classification > N NERVOUS SYSTEM > N06 PSYCHOANALEPTICS > N06B PSYCHOSTIMULANTS, AGENTS USED FOR ADHD AND NOOTROPICS > N06BA Centrally acting sympathomimetics > N06BA14 Solriamfetol
- Drug groups > Neuropsychiatric agent > DG03059  Noradrenalin and dopamine reuptake inhibitor (NDRI) > DG02989  Sorliamfetol
- Target-based classification of drugs > Transporters > Solute carrier family > SLC6 > SLC6A2 (NAT1)
- Target-based classification of drugs > Transporters > Solute carrier family > SLC6 > SLC6A3 (DAT1)

[Comment]
- Wake-promoting agent for the treatment of excessive sleepiness associated with narcolepsy or obstructive sleep apnea
- ATC code: N06BA14
- Chemical structure group: DG02989
- Product (DG02989): D11328<US>

[Cross-references]
- CAS: 178429-62-4
- PubChem: 384585293
